TBX20-TBX18 repressor complex
Homo sapiens, CORUM

Functions: negative regulation of DNA-templated transcription
Cell line: HEK293 cells
Purification: anti tag coimmunoprecipitation
Reference: PMID 24024827

Subunits (2):
- TBX18 (T-box transcription factor 18): T-box transcription factor TBX18
- TBX20 (T-box transcription factor 20): T-box transcription factor TBX20
